inositol-phosphate phosphatase
Rhea reaction RHEA:30739

Enzyme classification: EC 3.1.3.25, inositol-phosphate phosphatase
Equation: 1D-myo-inositol 3-phosphate + H2O = myo-inositol + phosphate
Left side:
- 1D-myo-inositol 3-phosphate [1D-myo-inositol 3-phosphate(2−)]: CHEBI:58401; formula C6H11O9P, charge -2; SMILES O=P([O-])([O-])O[C@@H]1[C@@H](O)[C@H](O)[C@@H](O)[C@H](O)[C@@H]1O
- H2O [water]: CHEBI:15377; formula H2O, charge 0; SMILES O
Right side:
- myo-inositol: CHEBI:17268; formula C6H12O6, charge 0; SMILES O[C@H]1[C@H](O)[C@@H](O)[C@H](O)[C@@H](O)[C@H]1O
- phosphate [hydrogenphosphate]: CHEBI:43474; formula HO4P, charge -2; SMILES O=P([O-])([O-])O
Reaction SMILES (left to right): O=P([O-])([O-])O[C@@H]1[C@@H](O)[C@H](O)[C@@H](O)[C@H](O)[C@@H]1O.[H]O[H]>>O[C@H]1[C@H](O)[C@@H](O)[C@H](O)[C@@H](O)[C@H]1O.O=P([O-])([O-])O
Status: approved, chemically balanced.
Gene Ontology function: GO:0052832 inositol monophosphate 3-phosphatase activity
Cross-references: MetaCyc MYO-INOSITOL-1OR-4-MONOPHOSPHATASE-RXN; Reactome R-HSA-1855210.4; KEGG R01187
Specific form of: a myo-inositol phosphate + H2O = myo-inositol + phosphate (RHEA:24056)

Enzymes curated in Swiss-Prot (10 proteins, 8 organisms):
- Escherichia coli (strain K12): suhB, Nus factor SuhB (P0ADG4; experimental; PMID:10747806)
- Homo sapiens (Human): IMPA2, Inositol monophosphatase 2 (O14732; physiological direction left-to-right; experimental; PMID:17068342); IMPA1, Inositol monophosphatase 1 (P29218; physiological direction left-to-right; experimental; PMID:17068342, PMID:9462881)
- Rattus norvegicus (Rat): Impa1, Inositol monophosphatase 1 (P97697; physiological direction left-to-right; experimental; PMID:9462881)
- Bos taurus (Bovine): IMPA1, Inositol monophosphatase 1 (P20456; physiological direction left-to-right; by similarity)
- Mus musculus (Mouse): Impa1, Inositol monophosphatase 1 (O55023; physiological direction left-to-right; by similarity); Impa2, Inositol monophosphatase 2 (Q91UZ5; physiological direction left-to-right; by similarity)
- Pongo abelii (Sumatran orangutan) (Pongo pygmaeus abelii): IMPA1, Inositol monophosphatase 1 (Q5R4X0; physiological direction left-to-right; by similarity)
- Sus scrofa (Pig): IMPA1, Inositol monophosphatase 1 (O77591; physiological direction left-to-right; by similarity)
- Xenopus laevis (African clawed frog): impa1, Inositol monophosphatase 1 (P29219; physiological direction left-to-right; by similarity)

Literature: PMID:2833231, PMID:9322233, PMID:4290245
